LXR-alpha agonist is involved in various biological functions in liver transplants
LXRα agonists ameliorates acute rejection after liver transplantation via ABCA1/MAPK and PI3K/AKT/mTOR signaling axis in macrophages. Xiaoyan Qin, et al. Mol Med. 2025;31(NA). PMC11908107, F8

Schematic overview of mechanism. The proposed model shows that LXRα agonist (TO901317) reduce the release of pro-inflammatory factors via LXRα/ABCA1/MAPK signaling pathway and reduce M1 macrophages via activating the PI3K/AKT/mTOR signaling pathway. LXRα agonist is involved in various biological functions in LT, including anti-inflammatory, anti-apoptotic and regulation of macrophage function

Candidate Homo sapiens genes, from OCR of the figure and alias matching: MTOR, TNF, AR
